Pathway: gluconeogenesis
Organism: Bacillus mycoides (strain KBAB4) (Bacillus weihenstephanensis)

Class: Carbohydrate biosynthesis

Member: Phosphoenolpyruvate carboxykinase (ATP), gene pckA (BcerKBAB4_4595), UniProt A9VLC7, EC 4.1.1.49
  oxaloacetate + ATP = phosphoenolpyruvate + ADP + CO2 [RHEA:18617]
  Cofactors: Mn(2+)
  Location: Cytoplasm
  Function: Involved in the gluconeogenesis. Catalyzes the conversion of oxaloacetate (OAA) to phosphoenolpyruvate (PEP) through direct phosphoryl transfer between the nucleoside triphosphate and OAA.
  Evidence for the pathway: by sequence model
Member: Glucose-6-phosphate isomerase, gene pgi (BcerKBAB4_4720), UniProt A9VMW5, EC 5.3.1.9
  alpha-D-glucose 6-phosphate = beta-D-fructose 6-phosphate [RHEA:11816]
  Location: Cytoplasm
  Function: Catalyzes the reversible isomerization of glucose-6-phosphate to fructose-6-phosphate.
  Evidence for the pathway: by sequence model
Member: Triosephosphate isomerase, gene tpiA (BcerKBAB4_4929), UniProt A9VQ50, EC 5.3.1.1
  D-glyceraldehyde 3-phosphate = dihydroxyacetone phosphate [RHEA:18585]
  Location: Cytoplasm
  Evidence for the pathway: by sequence model
